Curated chemical-gene interactions, Comparative Toxicogenomics Database
Organism: Homo sapiens

The compound binds to protein:
- GABRB3 (PMID 16537435)

Interactions in context:
- alpha-hexachlorocyclohexane inhibits the reaction [the compound binds to [GABRA1 protein binds to GABRB3 protein binds to GABRG2 protein]] (PMID 9316872)
- delta-hexachlorocyclohexane inhibits the reaction [the compound binds to [GABRA1 protein binds to GABRB3 protein binds to GABRG2 protein]] (PMID 9316872)
- Dieldrin inhibits the reaction [the compound binds to [GABRA1 protein binds to GABRB2 protein binds to GABRG2 protein]] (PMID 14637376)
- Hexachlorocyclohexane inhibits the reaction [the compound binds to [GABRA1 protein binds to GABRB3 protein binds to GABRG2 protein]] (PMID 9316872)
- Pentylenetetrazole inhibits the reaction [the compound binds to [GABRA1 protein binds to GABRB2 protein binds to GABRG2 protein]] (PMID 14637376)
- Picrotoxin inhibits the reaction [the compound binds to [GABRA1 protein binds to GABRB2 protein binds to GABRG2 protein]] (PMID 14637376)
- the compound binds to [GABRA1 protein binds to GABRB2 protein binds to GABRG2 protein] (PMID 14637376)
- the compound binds to [GABRA1 protein binds to GABRB3 protein binds to GABRG2 protein] (PMID 9316872)
- the compound inhibits the reaction [1-(4-ethynylphenyl)-4-propyl-2,6,7-trioxabicyclo(2.2.2)octane binds to [GABRA1 protein binds to GABRB2 protein binds to GABRG2 protein]] (PMID 14637376)
- the compound inhibits the reaction [1-(4-ethynylphenyl)-4-propyl-2,6,7-trioxabicyclo(2.2.2)octane binds to [GABRA2 protein binds to GABRB2 protein binds to GABRG2 protein]] (PMID 14637376)

Effects on cell and tissue processes:
- the compound results in decreased gamma-aminobutyric acid signaling pathway, in Brain, Subcellular Fractions (PMID 2993847)

Compound: tert-butylbicyclophosphorothionate (MeSH C037476)
